vibriobactin biosynthesis

Source: MetaCyc pathway diagram

Identifier: PWY-6374

Processes:
1. chorismate <=> isochorismate
   catalysed by: EntC; DhbC; PchA; isochorismate synthase; VibC; MenF (needs or is activated by Mg2+) (inhibited by 2-mercaptoethanol, N-ethylmaleimide, L-dithiothreitol); salicylate synthase; MenF; isochorismate synthase [chloroplast]
2. H2O + isochorismate => (2S,3S)-2,3-dihydroxy-2,3-dihydrobenzoate + pyruvate
   catalysed by: VibB; b0595; DhbB
3. (2S,3S)-2,3-dihydroxy-2,3-dihydrobenzoate + NAD+ => NADH + H+ + 2,3-dihydroxybenzoate
   catalysed by: DhbA; EntA; VibA
4. H+ + ATP + 2,3-dihydroxybenzoate => diphosphate + (2,3-dihydroxybenzoyl)adenylate
   catalysed by: VibE
5. (2,3-dihydroxybenzoyl)adenylate + a holo-[VibB aryl-carrier protein] => a 2,3-dihydroxybenzoyl-[VibB] + H+ + AMP
   catalysed by: VibE
6. norspermidine + a 2,3-dihydroxybenzoyl-[VibB] => H+ + norspermidine-2,3-dihydroxybenzoate + a holo-[VibB aryl-carrier protein]
   catalysed by: VibH
7. a dihydroxyphenyl-5-methyloxazoline-[VibF] + norspermidine-2,3-dihydroxybenzoate => a VibF non-ribosomal peptide synthetase + dihydroxyphenyl-5-methyloxazoline-norspermidine-2,3-dihydroxybenzoate + 2 H+
   catalysed by: VibF
8. dihydroxyphenyl-5-methyloxazoline-norspermidine-2,3-dihydroxybenzoate + a dihydroxyphenyl-5-methyloxazoline-[VibF] => vibriobactin + a VibF non-ribosomal peptide synthetase
   catalysed by: VibF
9. a 2,3-dihydroxybenzoyl-[VibB] + ATP + a VibF non-ribosomal peptide synthetase + thr => a dihydroxyphenyl-5-methyloxazoline-[VibF] + a holo-[VibB aryl-carrier protein] + H+ + AMP + diphosphate + H2O
   catalysed by: VibF
